xylan degradation locus of Bacteroidaceae bacterium (PUL0682)
============================================================

Experimentally studied polysaccharide utilization locus (dbCAN-PUL).
Substrate: xylan
Direction: degradation
Organism: Bacteroidaceae bacterium
Genome: JABUUE010000008.1, 60606-67086
Loci: HUK06_02115-HUK06_02125
Evidence: enzyme activity assay, affinity gel electrophoresis
PMID: 35110564
CAZyme families: CBM89|GH10,GH43_12|CBM91,GH97

Genes in order:

HUK06_02115, 1-1944 (-): CAZyme, GH97
HUK06_02120, 2021-4570 (-): CAZyme, CBM89 + GH10
HUK06_02125, 4760-6481 (-): CAZyme, GH43_12 + CBM91